Immune modulation through SPP1-receptor interactions in the tumor microenvironment
SPP1 regulates tumor progression through modulation of signaling pathways and the tumor microenvironment. Yang Feng, et al. Discov Oncol. 2026 Dec;17(NA). PMC12819960, F3

Mechanisms of immune modulation through SPP1-receptor interactions in the tumor microenvironment. Blocking antibodies targeting CD44, integrin, PD-L1, and VEGFR impact SPP1-mediated signaling pathways. Inhibition of CD44 or integrin reduces SPP1-receptor interactions, leading to decreased SPP1 signaling. Lower PD-L1 expression correlates with reduced SPP1 expression, resulting in a shift from M2 to M1 macrophage polarization. VEGFR blockade decreases angiogenesis and MMP9 secretion, limiting tumor proliferation, invasion, and migration. Increased IFN-γ enhances CXCL9 expression, which suppresses SPP1 expression and modulates the JAK-STAT signaling pathway. Additionally, IFN-γ upregulates T-bet, thereby promoting Th1 cell differentiation

Candidate Homo sapiens genes, from OCR of the figure and alias matching: CD44, SPP1, IFNG, VEGFA, CXCL9, MMP9
